Organism: Saccharomyces cerevisiae S288C

Components:
TOM70 (Mitochondrial import receptor subunit TOM70, UniProt P07213)
TOM40 (Mitochondrial import receptor subunit TOM40, UniProt P23644), 2 copies
TOM6 (Mitochondrial import receptor subunit TOM6, UniProt P33448), 2 copies
TOM20 (Mitochondrial import receptor subunit TOM20, UniProt P35180)
TOM22 (Mitochondrial import receptor subunit TOM22, UniProt P49334), 2 copies
TOM7 (Mitochondrial import receptor subunit TOM7, UniProt P53507), 2 copies
TOM5 (Mitochondrial import receptor subunit TOM5, UniProt P80967), 2 copies

PDB structures: 6UCU, 6UCV
EMDB maps: EMD-20728, EMD-20729
Evidence: physical interaction evidence used in manual assertion (ECO:0000353); intact:EBI-1180448
References: PMID 12857785, PMID 31740857, PMID 31600774

Complex: TOM40 mitochondrial outer membrane translocase holocomplex
Complex Portal accession: CPX-474
Also called: TOM holocomplex; Mitochondrial outer membrane translocase holocomplex; Preprotein translocase of the outer mitochondrial membrane

Translocase in the outer mitochondrial membrane that mediates the import of precursor protein and mediates inset of some resident outer membrane proteins. Most mitochondrial proteins are synthesized in the cytosol, imported into mitochondria, sorted to one of the four submitochondrial compartments, where they function, and attain their functional native conformation, which is often facilitated by assembly into the membrane or a multiprotein complex. The holo TOM complex contains two or three pores, each of which has a diameter of approximately 20A. When translocation by the TOM complex is coupled with that by the TIM23 or TIM22 complex, the TOM channel can operate as a passive pore to allow passage of the polypeptide segment, which is `pulled' by the TIM complex with the aid of differenial membrane potential and/or ATP. When translocation is uncoupled from the inner-membrane translocators, the TOM complex uses both the stop-transfer pathway, which consists of two steps, the first requiring a membrane potential and an ATP-dependent chaperone mHsp70, and a second mechanism involving the folding of an N-terminal domain that has already crossed the outer membrane and can function as a trap in the intermembrane space to drive translocation of the C-terminal part of the protein by a Brownian ratchet mechanism.

Properties: The core complex (CPX-473) forms a stable dimer arranged in twofold symmetry. TOM40 forms a pore with a highly negatively charged surface, consisting of 19 beta-strands arranged in a largely anti-parallel fashion. The negative charge of this channel may act to attract positively charged polypeptides, such as pre-sequences, to initiate translocation. The dimeric complex may further associate into larger oligomers through lateral stacking. TOM70 and TOM20 are the import receptors, TOM5 also has a receptor function required for transferring pre-proteins from TOM22 to the TOM40 channel. TOM6 supports the stable interaction of import receptors and the TOM complex and maintains TOM complex integrity whilst TOM7 regulates dissociation of the TOM complex Each TOM40 channel possesses two precursor exit sites. TOM22, TOM40 and TOM7 guide pre-sequence-containing preproteins to the exit in the middle of the dimer, whereas TOM5 and a TOM40 N-terminal extension guide pre-proteins lacking a pre-sequence to the exit at the periphery of the dimer.

Gene Ontology: mitochondrial outer membrane translocase complex (GO:0005742); protein insertion into mitochondrial outer membrane (GO:0045040); mitochondrial outer membrane (GO:0005741)